L-cysteine biosynthesis III (from L-homocysteine)
Organism: Saccharomyces cerevisiae S288C
Type: Gene Ontology causal activity model

Activities in causal order:
1. cystathionine beta-synthase activity, enabled by CYS4 [automatically integrated combinatorial: GO_REF:0000123]
   L-serine zwitterion + L-homocysteine zwitterion => water + L-cystathionine dizwitterion [GO_REF:0000123]
   occurs in: cytosol [GO_REF:0000123]
   part of: L-cysteine biosynthetic process [GO_REF:0000123]
   provides input for step 2 (CYS3 cystathionine gamma-lyase activity) [automatically integrated combinatorial: GO_REF:0000123]
2. cystathionine gamma-lyase activity, enabled by CYS3 [automatically integrated combinatorial: GO_REF:0000123]
   water + L-cystathionine dizwitterion => ammonia + 2-oxobutanoate + L-cysteine zwitterion [GO_REF:0000123]
   occurs in: cytosol [GO_REF:0000123]
   part of: L-cysteine biosynthetic process [GO_REF:0000123]

Gene products: CYS3, CYS4